One subsystem of iECNA114_1301, a genome-scale metabolic model of Escherichia coli NA114: 1 reaction and 1 gene.
The model file names no subsystems; reactions are grouped by the subsystem or pathway that their identifiers have in BiGG, VMH, KEGG or MetaCyc, so a group may be only a fragment of its pathway.

1. Deoxyadenylate kinase, EC 2.7.4.11, 2.7.4.13, 2.7.4.3
   ATP + DAMP <=> ADP + DADP  (cytosol)
   Genes: ECNA114_0453

Subsystem: Purine metabolism